A biochemical reaction

[Equation]
Formononetin + [Reduced NADPH---hemoprotein reductase] + Oxygen <=> 2'-Hydroxyformononetin + [Oxidized NADPH---hemoprotein reductase] + H2O

[Compounds]
  H2O (C00001, H2O)
  Oxygen (C00007, O2)
  Formononetin (C00858, C16H12O4)
  2'-Hydroxyformononetin (C02920, C16H12O5)
  [Reduced NADPH---hemoprotein reductase] (C03024)
  [Oxidized NADPH---hemoprotein reductase] (C03161)

[Substrate-product pairs]
  Formononetin / 2'-Hydroxyformononetin (RC00046)

[Pathways]
  Isoflavonoid biosynthesis (map00943)
  Metabolic pathways (map01100)
  Biosynthesis of secondary metabolites (map01110)

[Modules]
  Pterocarpan biosynthesis, daidzein => medicarpin (M00942)

The reaction described above: formononetin,[reduced NADPH---hemoprotein reductase]:oxygen oxidoreductase (2'-hydroxylating)
KEGG reaction R06560

[Enzymes]
  4'-methoxyisoflavone 2'-hydroxylase (EC 1.14.14.89)
  isoflavone 2'-hydroxylase (EC 1.14.14.90)

[Orthologs]
  isoflavone/4'-methoxyisoflavone 2'-hydroxylase (CYP81E, K13260)

[Cross-references]
  RHEA: 12391
